protein phosphatase PTC7
KEGG ortholog K17508
Symbol: PTC7, PPTC7
EC: 3.1.3.16

Functional classification:
- KEGG Orthology (KO) > Brite Hierarchies > Protein families: metabolism > Protein phosphatases and associated proteins
- Enzymes > 3. Hydrolases > 3.1  Acting on ester bonds > 3.1.3  Phosphoric-monoester hydrolases > 3.1.3.16  protein-serine/threonine phosphatase
- Protein phosphatases and associated proteins > Protein serine/threonine phosphatases > Mg2+- or Mn2+- dependent protein phosphatases (PPMs) > PPM1 phosphatases (PP2C)

Genes in model organisms:
- Homo sapiens (human): PPTC7
- Mus musculus (house mouse): Pptc7
- Drosophila melanogaster (fruit fly): CG12091, CG15035, fig
- Caenorhabditis elegans (nematode): W09D10.4
- Saccharomyces cerevisiae (budding yeast): PTC7
- Arabidopsis thaliana (thale cress): PBCP, AT4G16580, AT5G66720
- Rattus norvegicus (rat): Pptc7
- Danio rerio (zebrafish): pptc7a, pptc7b
- Schizosaccharomyces pombe (fission yeast): azr1
- Oryza sativa japonica (Japanese rice): 4334524

Cross-references:
- COG: COG0631
- GO: 0004722

References:
- Martin-Montalvo A et al. The phosphatase Ptc7 induces coenzyme Q biosynthesis by activating the hydroxylase Coq7 in yeast. J Biol Chem 288:28126-37 (2013) doi:10.1074/jbc.M113.474494
- Jiang L et al. The YHR076w gene encodes a type 2C protein phosphatase and represents the seventh PP2C gene in budding yeast. FEBS Lett 527:323-5 (2002) doi:10.1016/S0014-5793(02)03247-7
